[protein]-C-terminal L-amino acid-glycyl-phosphatidylethanolamide (cpd43151) in ModelSEED biochemistry

Consumed in:
- H2O + [protein]-C-terminal L-amino acid-glycyl-phosphatidylethanolamide <=> a 1,2-diacyl-sn-glycero-3-phosphoethanolamine + [protein]-C-terminal L-amino acid-glycine (rxn56342)
- H2O + [protein]-C-terminal L-amino acid-glycyl-phosphatidylethanolamide <=> 1,2-diacyl-sn-glycero-3-phosphoethanolamine-N-glycine + [protein]-C-terminal L--amino acid (rxn56370)